Reactions and enzymes of one metabolic pathway
-  (EC 1.14.12): 3-chlorobenzoate + dioxygen + reduced two electron carrier = 5-chlorobenzoate-cis-3,4-diol + oxidized electron carrier
   note: natural substrates, generic
   ids: MetaCyc RXN-10421
-  (EC 1.14.12): 3-chlorobenzoate + dioxygen + reduced two electron carrier = 3-chlorobenzoate-cis-3,4-diol + oxidized electron carrier
   note: natural substrates, generic
   ids: MetaCyc RXN-10422
- protocatechuate 4,5-dioxygenase (EC 1.13.11.8): 5-chloroprotocatechuate + dioxygen = 6-chloro-2-hydroxy-4-carboxymuconate-6-semialdehyde + H+
   note: natural substrates
   ids: MetaCyc RXN-10425
- no enzyme assigned: 5-chlorobenzoate-cis-3,4-diol + NAD+ = 5-chloroprotocatechuate + NADH + H+
   note: natural substrates
   ids: MetaCyc RXN-10423
- no enzyme assigned: 3-chlorobenzoate-cis-3,4-diol = protocatechuate + chloride + H+
   note: natural substrates
   ids: MetaCyc RXN-10424
- no enzyme assigned: 6-chloro-2-hydroxy-4-carboxymuconate-6-semialdehyde = H+ + 2-pyrone-4,6-dicarboxylate + chloride
   note: natural substrates
   ids: MetaCyc RXN-10426
Gene names in square brackets are Swiss-Prot proteins with that EC number.

Pathway: 3-chlorobenzoate degradation II (via protocatechuate) (MetaCyc pathway; reactions matched in BKMS-react)